Analysis of the Involvement of Different Ceramide Variants in the Response to Hydroxyurea Stress in Baker's Yeast
Analysis of the Involvement of Different Ceramide Variants in the Response to Hydroxyurea Stress in Baker's Yeast. Po-Wei Chen, et al. PLoS One. 2016;11(1):e0146839. PMC4718512, F2

The pathway consists of numerous parallel and cross reactions that lead to the production of distinct saturated and unsaturated dihydro- (DHC) and phyto- (PHC) ceramide variants with different FA chain lengths. The circles in , containing DHCs and PHCs, are here expanded to represent 12 distinct DHC species on the left and 12 PHC species on the right, respectively. The green boxes represent IPC, and blue boxes represent corresponding sphingosine species. Fatty acyl CoA elongation is exhibited in the center of the pathway. Further details of ceramide metabolism are presented in the section Ceramide Metabolism.

Candidate Homo sapiens genes, from OCR of the figure and alias matching: SLC6A15, MTPN, GLI3, CX3CR1, SLC25A3
